iEC1368_DH5a: genome-scale metabolic model of Escherichia coli DH5[alpha]
A model in the BiGG Models knowledgebase.

The model has 2779 reactions, 1951 metabolites and 1367 genes. Metabolites by compartment: cytosol 1129, periplasm 481, extracellular space 341.
The model file names no subsystems; reactions are grouped by the subsystem or pathway that their identifiers have in BiGG, VMH, KEGG or MetaCyc, so a group may be only a fragment of its pathway.

Subsystems (reactions, genes):
- Extracellular exchange: 336, 0
- Transport, Inner Membrane: 332, 243
- Transport, Outer Membrane Porin: 278, 7
- Glycerophospholipid metabolism: 248, 26
- Cofactor and Prosthetic Group Biosynthesis: 227, 179
- Alternate Carbon Metabolism: 199, 176
- Nucleotide Salvage Pathway: 143, 78
- Cell Envelope Biosynthesis: 133, 52
- Inorganic Ion Transport and Metabolism: 112, 82
- Reactions with no subsystem: 79, 41
- Lipopolysaccharide Biosynthesis / Recycling: 74, 57
- Membrane Lipid Metabolism: 60, 15
- Oxidative Phosphorylation: 54, 97
- Transport, Outer Membrane: 46, 24
- Arginine and proline metabolism: 46, 41
- Murein Recycling: 38, 29
- Transport: 26, 8
- Purine and Pyrimidine Biosynthesis: 25, 22
- Tyrosine, Tryptophan, and Phenylalanine Metabolism: 23, 24
- tRNA charging: 22, 24
- Glycolysis / Gluconeogenesis: 22, 33
- Threonine and Lysine Metabolism: 19, 20
- Nitrogen metabolism: 17, 22
- Valine, leucine, and isoleucine metabolism: 16, 15
- Murein Biosynthesis: 15, 10
- Citric Acid Cycle: 14, 22
- Methionine Metabolism: 14, 14
- Glycine and Serine Metabolism: 14, 15
- Cysteine Metabolism: 13, 25
- Pentose phosphate pathway: 12, 15
- Pyruvate metabolism: 11, 40
- Alanine and Aspartate Metabolism: 10, 13
- Histidine metabolism: 10, 9
- Aromatic Acid Breakdown: 10, 12
- Methylglyoxal Metabolism: 9, 8
- Folate Metabolism: 9, 10
- Intracellular demand: 8, 0
- Anaplerotic Reactions: 8, 10
- Glutamate metabolism: 6, 11
- Biomass and maintenance functions: 4, 2
- Glyoxylate Metabolism: 4, 4
- Pyrimidine catabolism: 4, 2
- Tyrosine metabolism: 3, 1
- Alternate Carbon: 2, 1
- ROS Detoxification: 2, 4
- Butanoate metabolism: 2, 3
- penicillin breakdown: 2, 4
- Alternate Carbon source: 2, 1
- Starch and sucrose metabolism: 2, 3
- Benzoate degradation: 1, 1
- Sulfite metabolism: 1, 1
- Iron uptake and metabolism: 1, 3
- Glutathione metabolism: 1, 1
- superoxide radicals degradation: 1, 1
- Selenoamino acid metabolism: 1, 1
- Cofactor and Prosthetic Group Metabolism: 1, 4
- Nucleotides and nucleic acids: 1, 0
- Phenylacetyl-CoA pathway: 1, 3
- Phenylalanine metabolism: 1, 5
- Alternate Carbon and Nitrogen source, Amines and Polyamines Metabolism: 1, 1
- Fructose and mannose metabolism: 1, 1
- Carbohydrates and related molecules: 1, 1
- Aminosugar metabolism: 1, 1

Biomass reaction E. coli biomass objective function (iJO1366) - WT - with 53.95 GAM estimate: 0.000223 10-Formyltetrahydrofolate [cytosol] + 0.000223 2-Demethylmenaquinol 8 [cytosol] + 2.5e-05 [2Fe-2S] iron-sulfur cluster [cytosol] + 0.000248 [4Fe-4S] iron-sulfur cluster [cytosol] + 0.000223 5-Methyltetrahydrofolate [cytosol] + 0.000279 Acetyl-CoA [cytosol] + 0.000223 Adenosylcobalamin [cytosol] + 0.499149 L-Alanine [cytosol] + 0.000223 S-Adenosyl-L-methionine [cytosol] + 0.28742 L-Arginine [cytosol] + 0.234232 L-Asparagine [cytosol] + 0.234232 L-Aspartate [cytosol] + 54.12 ATP [cytosol] + 0.000116 Bis-molybdopterin guanine dinucleotide [cytosol] + 2e-06 Biotin [cytosol] + 0.004952 Calcium [cytosol] + 0.000223 Chorismate [cytosol] + 0.004952 Chloride [cytosol] + 0.002944 Cardiolipin (tetrahexadecanoyl, n-C16:0) [periplasm] + 0.00229 Cardiolipin (tetrahexadec-9-enoyl, n-C16:1) [periplasm] + 0.00118 Cardiolipin (tetraoctadec-11-enoyl, n-C18:1) [periplasm] + 0.000168 Coenzyme A [cytosol] + 2.4e-05 Co2+ [cytosol] + 0.008151 Core oligosaccharide lipid A [extracellular space] + 0.129799 CTP [cytosol] + 0.000674 Copper [cytosol] + 0.088988 L-Cysteine [cytosol] + 0.024805 DATP [cytosol] + 0.025612 DCTP [cytosol] + 0.025612 DGTP [cytosol] + 0.024805 DTTP [cytosol] + 0.000223 Enterochelin [cytosol] + 0.000223 Flavin adenine dinucleotide oxidized [cytosol] + 0.006388 Fe2+ [cytosol] + 0.007428 Iron (Fe3+) [cytosol] + 0.255712 L-Glutamine [cytosol] + 0.255712 L-Glutamate [cytosol] + 0.595297 Glycine [cytosol] + 0.154187 Glycogen [cytosol] + 0.000223 Reduced glutathione [cytosol] + 0.209121 GTP [cytosol] + 48.7529 H2O [cytosol] + 0.000223 Heme O [cytosol] + 0.092056 L-Histidine [cytosol] + 0.282306 L-Isoleucine [cytosol] + 0.18569 Potassium [cytosol] + 0.437778 L-Leucine [cytosol] + 3e-06 Lipoate (protein bound) [cytosol] + 0.333448 L-Lysine [cytosol] + 3.1e-05 Malonyl CoA [cytosol] + 0.149336 L-Methionine [cytosol] + 0.008253 Magnesium [cytosol] + 0.000223 5,10-Methylenetetrahydrofolate [cytosol] + 0.000658 Manganese [cytosol] + 7e-06 Molybdate [cytosol] + 7e-06 Molybdopterin cytosine dinucleotide [cytosol] + 7e-06 Molybdopterin guanine dinucleotide [cytosol] + 0.000223 Menaquinol 8 [cytosol] + 0.001345 Two linked disacharide tripeptide murein units (uncrosslinked, middle of chain) [periplasm] + 0.000605 Two disacharide linked murein units, tripeptide crosslinked tetrapeptide (A2pm->D-ala) (middle of chain) [periplasm] + 0.005381 Two linked disacharide tetrapeptide murein units (uncrosslinked, middle of chain) [periplasm] + 0.005448 Two disacharide linked murein units, tetrapeptide corsslinked tetrapeptide (A2pm->D-ala) (middle of chain) [periplasm] + 0.000673 Three disacharide linked murein units (tetrapeptide crosslinked tetrapeptide (A2pm->D-ala) & tetrapeptide corsslinked tetrapeptide (A2pm->D-ala)) (middle of chain) [periplasm] + 0.001787 Nicotinamide adenine dinucleotide [cytosol] + 4.5e-05 Nicotinamide adenine dinucleotide - reduced [cytosol] + 0.000112 Nicotinamide adenine dinucleotide phosphate [cytosol] + 0.000335 Nicotinamide adenine dinucleotide phosphate - reduced [cytosol] + 0.012379 Ammonium [cytosol] + 0.000307 Nickel [cytosol] + 0.012366 Phosphatidylethanolamine (dihexadecanoyl, n-C16:0) [cytosol] + 0.031798 Phosphatidylethanolamine (dihexadecanoyl, n-C16:0) [periplasm] + 0.009618 Phosphatidylethanolamine (dihexadec-9enoyl, n-C16:1) [cytosol] + 0.024732 Phosphatidylethanolamine (dihexadec-9enoyl, n-C16:1) [periplasm] + 0.004957 Phosphatidylethanolamine (dioctadec-11-enoyl, n-C18:1) [cytosol] + 0.012747 Phosphatidylethanolamine (dioctadec-11-enoyl, n-C18:1) [periplasm] + 0.005707 Phosphatidylglycerol (dihexadecanoyl, n-C16:0) [cytosol] + 0.004892 Phosphatidylglycerol (dihexadecanoyl, n-C16:0) [periplasm] + 0.004439 Phosphatidylglycerol (dihexadec-9-enoyl, n-C16:1) [cytosol] + 0.003805 Phosphatidylglycerol (dihexadec-9-enoyl, n-C16:1) [periplasm] + 0.002288 Phosphatidylglycerol (dioctadec-11-enoyl, n-C18:1) [cytosol] + 0.001961 Phosphatidylglycerol (dioctadec-11-enoyl, n-C18:1) [periplasm] + 0.180021 L-Phenylalanine [cytosol] + 0.000223 Protoheme [cytosol] + 0.214798 L-Proline [cytosol] + 0.03327 Putrescine [cytosol] + 0.000223 Pyridoxal 5'-phosphate [cytosol] + 0.000223 Ubiquinol-8 [cytosol] + 0.000223 Riboflavin [cytosol] + 0.209684 L-Serine [cytosol] + 0.000223 Siroheme [cytosol] + 0.004126 Sulfate [cytosol] + 0.006744 Spermidine [cytosol] + 9.8e-05 Succinyl-CoA [cytosol] + 0.000223 5,6,7,8-Tetrahydrofolate [cytosol] + 0.000223 Thiamine diphosphate [cytosol] + 0.246506 L-Threonine [cytosol] + 0.055234 L-Tryptophan [cytosol] + 0.133993 L-Tyrosine [cytosol] + 5.5e-05 Undecaprenyl diphosphate [cytosol] + 0.140101 UTP [cytosol] + 0.411184 L-Valine [cytosol] + 0.000324 Zinc [cytosol] => 53.95 ADP [cytosol] + 53.95 H+ [cytosol] + 53.9459 Phosphate [cytosol] + 0.749831 Diphosphate [cytosol]

Biomass reaction E. coli biomass objective function (iJO1366) - core - with 53.95 GAM estimate: 0.000223 10-Formyltetrahydrofolate [cytosol] + 2.6e-05 [2Fe-2S] iron-sulfur cluster [cytosol] + 0.000223 2-Octaprenyl-6-hydroxyphenol [cytosol] + 0.00026 [4Fe-4S] iron-sulfur cluster [cytosol] + 0.513689 L-Alanine [cytosol] + 0.000223 S-Adenosyl-L-methionine [cytosol] + 0.295792 L-Arginine [cytosol] + 0.241055 L-Asparagine [cytosol] + 0.241055 L-Aspartate [cytosol] + 54.1248 ATP [cytosol] + 0.000122 Bis-molybdopterin guanine dinucleotide [cytosol] + 2e-06 Biotin [cytosol] + 0.005205 Calcium [cytosol] + 0.005205 Chloride [cytosol] + 0.000576 Coenzyme A [cytosol] + 2.5e-05 Co2+ [cytosol] + 0.133508 CTP [cytosol] + 0.000709 Copper [cytosol] + 0.09158 L-Cysteine [cytosol] + 0.026166 DATP [cytosol] + 0.027017 DCTP [cytosol] + 0.027017 DGTP [cytosol] + 0.026166 DTTP [cytosol] + 0.000223 Flavin adenine dinucleotide oxidized [cytosol] + 0.006715 Fe2+ [cytosol] + 0.007808 Iron (Fe3+) [cytosol] + 0.26316 L-Glutamine [cytosol] + 0.26316 L-Glutamate [cytosol] + 0.612638 Glycine [cytosol] + 0.215096 GTP [cytosol] + 48.6015 H2O [cytosol] + 0.094738 L-Histidine [cytosol] + 0.290529 L-Isoleucine [cytosol] + 0.195193 Potassium [cytosol] + 0.019456 KDO(2)-lipid IV(A) [extracellular space] + 0.450531 L-Leucine [cytosol] + 0.343161 L-Lysine [cytosol] + 0.153686 L-Methionine [cytosol] + 0.008675 Magnesium [cytosol] + 0.000223 5,10-Methylenetetrahydrofolate [cytosol] + 0.000691 Manganese [cytosol] + 7e-06 Molybdate [cytosol] + 0.013894 Two disacharide linked murein units, pentapeptide crosslinked tetrapeptide (A2pm->D-ala) (middle of chain) [periplasm] + 0.001831 Nicotinamide adenine dinucleotide [cytosol] + 0.000447 Nicotinamide adenine dinucleotide phosphate [cytosol] + 0.013013 Ammonium [cytosol] + 0.000323 Nickel [cytosol] + 0.017868 Phosphatidylethanolamine (dihexadecanoyl, n-C16:0) [cytosol] + 0.045946 Phosphatidylethanolamine (dihexadecanoyl, n-C16:0) [periplasm] + 0.054154 Phosphatidylethanolamine (dihexadec-9enoyl, n-C16:1) [cytosol] + 0.02106 Phosphatidylethanolamine (dihexadec-9enoyl, n-C16:1) [periplasm] + 0.185265 L-Phenylalanine [cytosol] + 0.000223 Protoheme [cytosol] + 0.221055 L-Proline [cytosol] + 0.000223 Pyridoxal 5'-phosphate [cytosol] + 0.000223 Riboflavin [cytosol] + 0.215792 L-Serine [cytosol] + 0.000223 Siroheme [cytosol] + 0.004338 Sulfate [cytosol] + 0.000223 5,6,7,8-Tetrahydrofolate [cytosol] + 0.000223 Thiamine diphosphate [cytosol] + 0.253687 L-Threonine [cytosol] + 0.056843 L-Tryptophan [cytosol] + 0.137896 L-Tyrosine [cytosol] + 5.5e-05 Undecaprenyl diphosphate [cytosol] + 0.144104 UTP [cytosol] + 0.423162 L-Valine [cytosol] + 0.000341 Zinc [cytosol] => 53.95 ADP [cytosol] + 53.95 H+ [cytosol] + 53.9457 Phosphate [cytosol] + 0.773903 Diphosphate [cytosol]